Organism: Brucella suis biovar 1 (strain 1330)

Sub-pathway: 7,8-dihydroneopterin triphosphate from GTP
Step 1 of 1: GTP cyclohydrolase 1, gene folE (BR1075), UniProt Q8G0L4, EC 3.5.4.16
  GTP + H2O = 7,8-dihydroneopterin 3'-triphosphate + formate + H(+) [RHEA:17473]
  Evidence for the pathway: by sequence model

Pathway: 7,8-dihydroneopterin triphosphate biosynthesis (cofactor biosynthesis) in Brucella suis biovar 1 (strain 1330).
